# Trinitrotoluene + 2 NADPH + 2 H+ <=> 4-Hydroxylamino-2,6-dinitrotoluene + 2 NADP+ + H2O
KEGG reaction R08014

## Equation
Trinitrotoluene + 2 NADPH + 2 H+ <=> 4-Hydroxylamino-2,6-dinitrotoluene + 2 NADP+ + H2O

## Compounds
  H2O (C00001, H2O)
  NADPH (C00005, C21H30N7O17P3)
  NADP+ (C00006, C21H29N7O17P3)
  H+ (C00080, H)
  Trinitrotoluene (C16391, C7H5N3O6)
  4-Hydroxylamino-2,6-dinitrotoluene (C16392, C7H7N3O5)

## Substrate-product pairs
  NADPH / NADP+ (RC00001)
  Trinitrotoluene / 4-Hydroxylamino-2,6-dinitrotoluene (RC00250)

## Pathways
  Nitrotoluene degradation (map00633)
  Microbial metabolism in diverse environments (map01120)

## Enzymes
  (EC 1.-.-.-)

## Orthologs
  nitroreductase (nfsA, K10678): E. coli nfsA
  nitroreductase / dihydropteridine reductase (nfnB, nfsB, K10679): E. coli nfsB
  N-ethylmaleimide reductase (nemA, K10680): E. coli nemA

## Comment
  nitrobenzene nitroreductase
